# OSBP2
Organism: Homo sapiens
Identifier: Q969R2
Protein name: Oxysterol-binding protein 2

Regulation collected from pathway and interaction resources:
CDK1 (Cyclin-dependent kinase 1) activates OSBP2 [PhosphoSite, SIGNOR; PMID 30925160]
CSNK1A1 (Casein kinase I isoform alpha) activates OSBP2 [PhosphoSite, SIGNOR; PMID 30925160]
GSK3A (Glycogen synthase kinase-3 alpha) activates OSBP2 [PhosphoSite, SIGNOR; PMID 30925160]
GSK3B (Glycogen synthase kinase-3 beta) activates OSBP2 [PhosphoSite, SIGNOR; PMID 30925160]
MAPK10 (Mitogen-activated protein kinase 10) acts on OSBP2 [PhosphoSite; PMID 30925160]
MAPK8 (Mitogen-activated protein kinase 8) activates OSBP2 [PhosphoSite, SIGNOR; PMID 30925160]
Signalling regulators without a cited paper, each acts on OSBP2: MAPK3 [PhosphoSite]
AR (Androgen receptor) regulates transcription of OSBP2 [HTRIdb; PMID 20610535]
Phosphorylation at Ser762 by MAPK3 [PhosphoSite]; CDK1 [PhosphoSite]; GSK3B [PhosphoSite]; GSK3A [PhosphoSite]; CSNK1A1 [PhosphoSite]; MAPK8 [PhosphoSite]; MAPK10 [PhosphoSite]
Phosphorylation at Ser763 by MAPK3 [PhosphoSite]; CDK1 [PhosphoSite]; GSK3B [PhosphoSite]; GSK3A [PhosphoSite]; CSNK1A1 [PhosphoSite]; MAPK8 [PhosphoSite]; MAPK10 [PhosphoSite]
Phosphorylation at Ser766 by MAPK3 [PhosphoSite]; CDK1 [PhosphoSite]; GSK3B [PhosphoSite]; GSK3A [PhosphoSite]; CSNK1A1 [PhosphoSite]; MAPK8 [PhosphoSite]; MAPK10 [PhosphoSite]
Phosphorylation at Ser768 by MAPK3 [PhosphoSite]; CDK1 [PhosphoSite]; GSK3B [PhosphoSite]; GSK3A [PhosphoSite]; CSNK1A1 [PhosphoSite]; MAPK8 [PhosphoSite]; MAPK10 [PhosphoSite]
Binding partners, no direction known: VAPA [ELM, HINT; PMID 15212954, 33961781, 35271311]

Intercellular roles and location: intracellular